Curated chemical-gene interactions, Comparative Toxicogenomics Database
Organism: Homo sapiens

The compound results in decreased activity of protein:
- ABCB4, ABCC3, CYP3A4, SLCO1B1, SLCO1B3, UGT2B7 (PMID 39023798)
- CYP1A2, CYP2C19, CYP2D6 (PMID 10759690)
- ABCB11, ABCC2 (PMID 22646477)
- CYP1B1 (PMID 33814510)
- CYP2B6 (PMID 19328226)
- CYP2C9 (PMID 21915887)
- VEGFA (PMID 26327247)

The compound results in increased expression of mRNA:
- HMOX1, UGT1A1 (PMID 18227147)
- TMPRSS2 (PMID 32808185)

The compound results in increased activity of protein:
- CASP3, CASP7 (PMID 22700542)

The compound affects the expression of mRNA:
- THBS1 (PMID 14687031)

Interactions in context:
- Palmitic Acid promotes the reaction [the compound results in increased activity of CASP3 protein] (PMID 22700542)
- Palmitic Acid promotes the reaction [the compound results in increased activity of CASP7 protein] (PMID 22700542)
- CYP1A2 protein results in increased oxidation of and results in increased cleavage of the compound metabolite (PMID 19170597)
- the compound inhibits the reaction [CYP1A2 protein results in increased oxidation of 4-amino-2-phenoxymethanesulfonanilide] (PMID 19053182)
- the compound binds to and results in decreased activity of CYP2B6 protein (PMID 28887089)
- the compound inhibits the reaction [CYP2B6 protein affects the metabolism of Endosulfan] (PMID 16855053)
- the compound inhibits the reaction [CYP2B6 protein results in increased metabolism of Bupropion] (PMID 23850985)
- CYP2C19 protein results in increased oxidation of and results in increased cleavage of the compound metabolite (PMID 19170597)
- the compound inhibits the reaction [[2,3,5,4'-tetrahydroxystilbene-2-O-beta-D-glucopyranoside co-treated with NADP] results in decreased activity of CYP2C19 protein] (PMID 36332690)
- the compound inhibits the reaction [CYP2C19 protein results in increased hydroxylation of Mephenytoin] (PMID 22652334)
- the compound inhibits the reaction [CYP2C19 protein results in increased metabolism of Mephenytoin] (PMID 16049126, 23850985)
- the compound inhibits the reaction [CYP2C19 protein results in increased oxidation of 4-amino-2-phenoxymethanesulfonanilide] (PMID 19053182)
- CYP2C8 protein results in increased oxidation of and results in increased cleavage of the compound metabolite (PMID 19170597)
- CYP2C9 protein results in increased oxidation of and results in increased cleavage of the compound metabolite (PMID 19170597)
- the compound inhibits the reaction [CYP2C9 protein results in increased chemical synthesis of 4'-hydroxytolbutamide] (PMID 21915887)
- the compound inhibits the reaction [CYP2C9 protein results in increased metabolism of Tolbutamide] (PMID 21915887)
- CYP2D6 protein results in increased oxidation of and results in increased cleavage of the compound metabolite (PMID 19170597)
- CYP3A4 protein results in increased degradation of the compound (PMID 22651985)
- CYP3A4 protein results in increased oxidation of and results in increased cleavage of the compound metabolite (PMID 19170597)
- CYP3A4 protein results in increased susceptibility to the compound (PMID 22651985)
- Ketoconazole inhibits the reaction [CYP3A4 protein results in increased degradation of the compound] (PMID 22651985)
- Ketoconazole inhibits the reaction [CYP3A4 protein results in increased susceptibility to the compound] (PMID 22651985)
- the compound promotes the reaction [CYP3A4 protein results in increased oxidation of 7-benzyloxy-4-trifluoromethylcoumarin] (PMID 19299527)
- CYP3A5 protein results in increased oxidation of and results in increased cleavage of the compound metabolite (PMID 19170597)
- HLA-A gene polymorphism affects the susceptibility to the compound (PMID 28043905)
- 1-aminobenzotriazole inhibits the reaction [[the compound co-treated with Buthionine Sulfoximine] results in increased expression of HMOX1 mRNA] (PMID 18227147)
- Buthionine Sulfoximine promotes the reaction [the compound results in increased expression of HMOX1 mRNA] (PMID 18227147)
- the compound binds to and results in decreased activity of PGR protein (PMID 25752796)
- the compound affects the reaction [SLC47A1 protein results in increased uptake of 1-Methyl-4-phenylpyridinium] (PMID 22419765)
- the compound affects the reaction [SLC47A2 protein results in increased uptake of 1-Methyl-4-phenylpyridinium] (PMID 22419765)

Effects on cell and tissue processes:
- the compound inhibits the reaction [VEGFA protein results in increased angiogenesis], in Human Umbilical Vein Endothelial Cells (PMID 26327247)
- the compound results in increased apoptotic process, in Skin, Microvessels, Endothelial Cells, Cells, Cultured (PMID 14687031)
- the compound results in increased apoptotic process, in Kidney Glomerulus, Microvessels, Endothelial Cells, Cells, Cultured (PMID 14687031)
- the compound results in increased apoptotic process, in Liver, Microvessels, Endothelial Cells, Cells, Cultured (PMID 14687031)
- [the compound results in increased MAPK cascade] which results in increased apoptotic process, in Microvessels, Endothelial Cells, Cells, Cultured (PMID 14687031)
- Buthionine Sulfoximine promotes the reaction [the compound results in decreased ATP biosynthetic process], in Hep G2 Cells (PMID 29407385)
- the compound results in decreased ATP biosynthetic process, in Hep G2 Cells (PMID 29407385)
- the compound results in decreased ATP biosynthetic process, in Hepatocytes, Cell Line, Tumor (PMID 29407385)
- the compound affects glutathione metabolic process, in Hepatocytes, Cell Line, Tumor (PMID 26921665)
- [the compound affects glutathione metabolic process] which results in decreased abundance of Glutathione, in Hepatocytes, Cell Line, Tumor (PMID 26921665)
- the compound results in increased lipid biosynthetic process, in Hepatocytes, Cell Line, Tumor (PMID 27089845)
- the compound results in increased MAPK cascade, in Microvessels, Endothelial Cells, Cells, Cultured (PMID 14687031)
- the compound inhibits the reaction [Carbamazepine results in increased micronucleus organization], in Liver, Cell Line, Tumor (PMID 36995427)
- the compound results in decreased positive regulation of ATP biosynthetic process, in Hepatocytes, Cell Line, Tumor (PMID 26921665)
- the compound affects positive regulation of cell death, in Hep G2 Cells (PMID 23397584)
- the compound results in decreased positive regulation of mitochondrial membrane potential, in Hepatocytes, Cell Line, Tumor (PMID 26921665)
- the compound results in increased positive regulation of reactive oxygen species biosynthetic process, in Hepatocytes, Cell Line, Tumor (PMID 26921665)
- the compound results in increased reactive oxygen species biosynthetic process, in Hepatocytes, Cell Line, Tumor (PMID 27089845)
- the compound affects regulation of mitochondrial membrane potential, in Hepatocytes, Cell Line, Tumor (PMID 27089845)
- [Ethylmaleimide affects xenobiotic metabolic process] affects the abundance of [the compound metabolite binds to Ethylmaleimide metabolite], in Microsomes, Liver (PMID 28726718)
- [Ethylmaleimide affects xenobiotic metabolic process] results in decreased abundance of [the compound metabolite binds to the compound metabolite], in Microsomes, Liver (PMID 28726718)
- the compound results in decreased xenobiotic metabolic process, in Sf9 Cells (PMID 33253783)
- [the compound results in decreased xenobiotic metabolic process] which results in decreased metabolism of sudoxicam, in Sf9 Cells (PMID 33253783)
- [[the compound results in decreased xenobiotic metabolic process] which results in decreased metabolism of sudoxicam] which results in decreased chemical synthesis of Glyoxal, in Sf9 Cells (PMID 33253783)

Compound: Ticlopidine (MeSH D013988)
